S-adenosyl-L-methionine biosynthesis in Prochlorococcus marinus (strain NATL2A)

Class: Amino-acid biosynthesis

Sub-pathway: S-adenosyl-L-methionine from L-methionine
Step 1 of 1: S-adenosylmethionine synthase, gene metK (PMN2A_1687), UniProt Q46H57, EC 2.5.1.6
  L-methionine + ATP + H2O = S-adenosyl-L-methionine + phosphate + diphosphate [RHEA:21080]
  Cofactors: Mg(2+), K(+)
  Location: Cytoplasm
  Function: Catalyzes the formation of S-adenosylmethionine (AdoMet) from methionine and ATP. The overall synthetic reaction is composed of two sequential steps, AdoMet formation and the subsequent tripolyphosphate hydrolysis which occurs prior to release of AdoMet from the enzyme.
  Evidence for the pathway: by sequence model
